# POLR1C
Organism: Homo sapiens

Complexes listed under this subunit:
HT_DM_Cluster265: POLR1C, POLR3B, POLR3H [Compleat; PMID 22036573]